Data on one enzyme class from the literature (BRENDA)
Reaction: 4-aminobutanoate + glyoxylate = succinate semialdehyde + glycine

Van Cauwenberghe, O.R.; Shelp, B.J. Biochemical characterization of partially purified gaba:pyruvate transaminase from Nicotiana tabacum (1999), Phytochemistry, 52, 575-581.
Organisms: Nicotiana tabacum, Nicotiana tabacum Samsun N.N.
Natural substrates and products: 4-aminobutanoate + pyruvate <=> succinate semialdehyde + L-alanine [Nicotiana tabacum, Nicotiana tabacum Samsun N.N.]
Substrates and products: 4-aminobutanoate + pyruvate <=> succinate semialdehyde + L-alanine (pyruvate-specific mitochondrial GABA-T) [Nicotiana tabacum, Nicotiana tabacum Samsun N.N.]
Cofactors: pyridoxal 5'-phosphate [Nicotiana tabacum]
Inhibitors (-): aminooxyacetic acid (80% inhibition at 2 mM) [Nicotiana tabacum]; beta-Alanine (30% inhibition at 2 mM) [Nicotiana tabacum]; gabaculine (80% inhibition at 2 mM) [Nicotiana tabacum]; L-glutamine (11% inhibition at 2 mM) [Nicotiana tabacum]; L-ornithine (40% inhibition at 2 mM) [Nicotiana tabacum]; no or poor inhibition by proline and succinate [Nicotiana tabacum]; Succinic semialdehyde (67% inhibition at 2 mM) [Nicotiana tabacum]
KM: 0.24 mM for pyruvate (pH 8.2, temperature not specified in the publication) [Nicotiana tabacum]; 1.2 mM for 4-aminobutanoate (pH 8.2, temperature not specified in the publication) [Nicotiana tabacum]
Specific activity: 0.17 µmol/min/mg (purified enzyme, pH 8.2, temperature not specified in the publication) [Nicotiana tabacum]
Localisation: mitochondrion [Nicotiana tabacum]
Source tissue: leaf [Nicotiana tabacum]
pH optimum: 8.2 (assay at) [Nicotiana tabacum]
Purification: the pyruvate-dependent GABA-T activity is separated from 2-oxoglutarate-dependent GABA-T activity, EC 2.6.1.19, by two steps of anion exchange chromatography, purification 1530fold [Nicotiana tabacum]

Clark, S.M.; Di Leo, R.; Dhanoa, P.K.; Van Cauwenberghe, O.R.; Mullen, R.T.; Shelp, B.J. Biochemical characterization, mitochondrial localization, expression, and potential functions for an Arabidopsis gamma-aminobutyrate transaminase that utilizes both pyruvate and glyoxylate (2009), J. Exp. Bot., 60, 1743-1757.
Organisms: Arabidopsis thaliana, Arabidopsis thaliana Col-0, Arabidopsis thaliana Wassilewskija
Natural substrates and products: 4-aminobutanoate + glyoxylate => succinate semialdehyde + glycine [Arabidopsis thaliana, Arabidopsis thaliana Wassilewskija, Arabidopsis thaliana Col-0]; 4-aminobutanoate + pyruvate <=> succinate semialdehyde + L-alanine [Arabidopsis thaliana]
Substrates and products: 4-aminobutanoate + glyoxylate => succinate semialdehyde + glycine (the glyoxylate-dependent reaction is not reversible, although glyoxylate can also be used in conjunction with alanine as a substrate in the reverse reaction) [Arabidopsis thaliana]; 4-aminobutanoate + pyruvate <=> succinate semialdehyde + L-alanine (the pyruvate-dependent GABA-T reaction is reversible) [Arabidopsis thaliana]; glyoxylate + L-alanine -> ? [Arabidopsis thaliana]; GABA-T catalyses the breakdown of GABA to succinic semialdehyde. The enzyme shows both pyruvate- and glyoxylate-dependent activities, but no activity with 2-oxoglutarate. The substrate specificity at pH 9 reveals that the enzyme utilizes glyoxylate, as well as pyruvate, as amino acceptors in the forward reaction, and GABA, but not beta-alanine, ornithine, acetylornithine, serine, glycine, asparagine, glutamine, glutamate, valine, leucine, isoleucine, methionine, phenylalanine, histidine, lysine, arginine, aspartate, threonine, tyrosine, tryptophan, proline, or cysteine as amino donors [Arabidopsis thaliana, Arabidopsis thaliana Wassilewskija, Arabidopsis thaliana Col-0]
Cofactors: pyridoxal 5'-phosphate [Arabidopsis thaliana]
Inhibitors (-): beta-Alanine [Arabidopsis thaliana]; glycine [Arabidopsis thaliana]; ornithine [Arabidopsis thaliana]; vigabatrin [Arabidopsis thaliana]
Ki: 0.46 mM for ornithine (forward reaction with 4-aminobutanoate and pyruvate, pH 9.0, 30°C) [Arabidopsis thaliana]; 0.55 mM for beta-Alanine (forward reaction with 4-aminobutanoate and pyruvate, pH 9.0, 30°C) [Arabidopsis thaliana]; 0.62 mM for vigabatrin (forward reaction with 4-aminobutanoate and pyruvate, pH 9.0, 30°C) [Arabidopsis thaliana]; 3.7 mM for glycine (forward reaction with 4-aminobutanoate and pyruvate, pH 9.0, 30°C) [Arabidopsis thaliana]
KM: Michaelis-Menten kinetic analysis, overview [Arabidopsis thaliana]; 0.014 mM for succinate semialdehyde (reverse reaction with L-alanine, pH 9.0, 30°C) [Arabidopsis thaliana]; 0.11 mM for glyoxylate (forward reaction with 4-aminobutanoate, pH 9.0, 30°C) [Arabidopsis thaliana]; 0.14 mM for pyruvate (forward reaction with 4-aminobutanoate, pH 9.0, 30°C) [Arabidopsis thaliana]; 0.14 mM for glyoxylate (reverse reaction with L-alanine, pH 9.0, 30°C) [Arabidopsis thaliana]; 0.18 mM for 4-aminobutanoate (forward reaction with glyoxylate, pH 9.0, 30°C) [Arabidopsis thaliana]; 0.34 mM for 4-aminobutanoate (forward reaction with pyruvate, pH 9.0, 30°C) [Arabidopsis thaliana]; 2.2 mM for L-alanine (reverse reaction with glyoxylate, pH 9.0, 30°C) [Arabidopsis thaliana]; 2.4 mM for L-alanine (reverse reaction with succinate semialdehyde, pH 9.0, 30°C) [Arabidopsis thaliana]
kcat: 6.9 s-1 for 4-aminobutanoate (forward reaction with glyoxylate, pH 9.0, 30°C) [Arabidopsis thaliana]; 9.7 s-1 for glyoxylate (forward reaction with 4-aminobutanoate, pH 9.0, 30°C) [Arabidopsis thaliana]; 10.6 s-1 for pyruvate (forward reaction with 4-aminobutanoate, pH 9.0, 30°C) [Arabidopsis thaliana]; 10.6 s-1 for 4-aminobutanoate (forward reaction with pyruvate, pH 9.0, 30°C) [Arabidopsis thaliana]; 10.8 s-1 for succinate semialdehyde (reverse reaction with L-alanine, pH 9.0, 30°C) [Arabidopsis thaliana]; 12.1 s-1 for glyoxylate (reverse reaction with L-alanine, pH 9.0, 30°C) [Arabidopsis thaliana]; 14.1 s-1 for L-alanine (reverse reaction with glyoxylate, pH 9.0, 30°C) [Arabidopsis thaliana]; 15.4 s-1 for L-alanine (reverse reaction with succinate semialdehyde, pH 9.0, 30°C) [Arabidopsis thaliana]
kcat/KM: 6.4 mM-1 s-1 for L-alanine (reverse reaction with succinate semialdehyde, pH 9.0, 30°C) [Arabidopsis thaliana]; 6.5 mM-1 s-1 for L-alanine (reverse reaction with glyoxylate, pH 9.0, 30°C) [Arabidopsis thaliana]; 31 mM-1 s-1 for 4-aminobutanoate (forward reaction with pyruvate, pH 9.0, 30°C) [Arabidopsis thaliana]; 39 mM-1 s-1 for 4-aminobutanoate (forward reaction with glyoxylate, pH 9.0, 30°C) [Arabidopsis thaliana]; 76 mM-1 s-1 for pyruvate (forward reaction with 4-aminobutanoate, pH 9.0, 30°C) [Arabidopsis thaliana]; 86 mM-1 s-1 for glyoxylate (reverse reaction with L-alanine, pH 9.0, 30°C) [Arabidopsis thaliana]; 88 mM-1 s-1 for glyoxylate (forward reaction with 4-aminobutanoate, pH 9.0, 30°C) [Arabidopsis thaliana]; 770 mM-1 s-1 for succinate semialdehyde (reverse reaction with L-alanine, pH 9.0, 30°C) [Arabidopsis thaliana]
Specific activity: native GABA-T activity in cell-free extracts of Arabidopsis thaliana ecotype Columbia and corresponding knockout mutant, overview [Arabidopsis thaliana]; native GABA-T activity in cell-free extracts of Arabidopsis thaliana ecotype Wassilewskija and corresponding knockout mutant, overview [Arabidopsis thaliana]; 0.0004 µmol/min/mg (crude enzyme extract, substrate pyruvate, pH 9.0, 30°C) [Arabidopsis thaliana]; 3.53 µmol/min/mg (purified recombinant full-length enzyme, substrate pyruvate, pH 9.0, 30°C) [Arabidopsis thaliana]; 7.54 µmol/min/mg (purified recombinant truncated enzyme, substrate pyruvate, pH 9.0, 30°C) [Arabidopsis thaliana]
Localisation: mitochondrion [Arabidopsis thaliana]; subcellular localization analysis, overview [Arabidopsis thaliana]
Source tissue: seedling [Arabidopsis thaliana]
Variants: a truncated AtGABA-T cDNA lacking the putative N-terminal targeting pre-sequence is co-expressed with the molecular chaperones GroES/EL in Escherichia coli, substrate specificity and kinetic studies reveal that the recombinant enzyme utilizes only GABA as the amino donor in the production of succinate semialdehyde [Arabidopsis thaliana]
Subunits: x * 57500, recombinant full-length GABA-T, SDS-PAGE, x * 53400, recombinant truncated GABA-T, SDS-PAGE [Arabidopsis thaliana]
Molecular weight: 53400 Da (x * 57500, recombinant full-length GABA-T, SDS-PAGE, x * 53400, recombinant truncated GABA-T, SDS-PAGE) [Arabidopsis thaliana]; 57500 Da (x * 57500, recombinant full-length GABA-T, SDS-PAGE, x * 53400, recombinant truncated GABA-T, SDS-PAGE) [Arabidopsis thaliana]
pH optimum: 9 (pyruvate-dependent forward reaction) [Arabidopsis thaliana]
pH range: 8-10.5 (pyruvate-dependent forward reaction) [Arabidopsis thaliana]
Temperature optimum: 30 °C (assay at) [Arabidopsis thaliana]
Cloning: gene pop2, expression of N-termminally His6-tagged GABA-T POP2 in Escherichia coli strain BL-21(DE3) Rosetta (pLysS) [Arabidopsis thaliana]; transient expression of GABA-T in Nicotiana tabacum BY-2 cells. C-terminal myc-tagged GABA-T co-localizes with coexpressed mitochondrial betaATPase-CAT in BY-2 cells [Arabidopsis thaliana]
Purification: recombinant His6-tagged GABA-T POP2 from Escherichia coli strain BL-21(DE3) Rosetta (pLysS) by nickel affinity chromatography [Arabidopsis thaliana]

Clark, S.M.; Di Leo, R.; Van Cauwenberghe, O.R.; Mullen, R.T.; Shelp, B.J. Subcellular localization and expression of multiple tomato gamma-aminobutyrate transaminases that utilize both pyruvate and glyoxylate (2009), J. Exp. Bot., 60, 3255-3267.
Organisms: Solanum lycopersicum
Natural substrates and products: 4-aminobutanoate + glyoxylate -> succinate semialdehyde + glycine; 4-aminobutanoate + pyruvate -> succinate semialdehyde + L-alanine
Substrates and products: GABA-T isozymes catalyse the breakdown of GABA to succinic semialdehyde. The isozymes all have both pyruvate- and glyoxylate-dependent activities, and utilize GABA and Ala but not beta-Ala, Orn, acetylornithine, Ser, Gly, Asn, Gln, Glu, Val, Leu, Ile, Met, Phe, His, Lys, Arg, Asp, Thr, Tyr, Trp, Pro, or Cys as amino donors
Cofactors: pyridoxal 5'-phosphate
Specific activity: 0.0183 µmol/min/mg (purified recombinant isozyme GABA-T2, with pyruvate as substrate, pH 9.0, 30°C); 0.0209 µmol/min/mg (purified recombinant isozyme GABA-T2, with glyoxylate as substrate, pH 9.0, 30°C); 0.179 µmol/min/mg (purified recombinant isozyme GABA-T3, with glyoxylate as substrate, pH 9.0, 30°C); 0.207 µmol/min/mg (purified recombinant isozyme GABA-T3, with pyruvate as substrate, pH 9.0, 30°C); 3.5 µmol/min/mg (purified recombinant isozyme GABA-T1, with glyoxylate as substrate, pH 9.0, 30°C); 5.79 µmol/min/mg (purified recombinant isozyme GABA-T1, with pyruvate as substrate, pH 9.0, 30°C)
Function: physiological function (unique roles for each isozyme in developmental processes)
Localisation: mitochondrion; the subcellular distribution of GABA-T in the plant kingdom is highly variable, in silico analysis of GABA-T isozyme subcellular localizations in tomato, overview
Source tissue: carpel; fruit; fruit (GABA-T1 is the predominant isoform in stamens and maturing fruit tissue); leaf; differential expression patterns of the three GABA-T isoforms in reproductive tissues, but not vegetative tissues, overview; petal; root; sepal; stamen; stem
pH optimum: 9 (assay at)
Temperature optimum: 30 °C (assay at)
Cloning: isozyme GABA-T1, DNA and amino acid sequence determination and analysis, expression of His-tagged GABA-T1 in Escherichia coli strain BL-21(DE3) Rosetta (pLysS), expression and subcellular localization of tomato GABA-T isozymes in Nicotiana tabacum BY-2 suspension-cultured cells; isozyme GABA-T2, DNA and amino acid sequence determination and analysis, expression of His-tagged GABA-T2 in Escherichia coli strain BL-21(DE3) Rosetta (pLysS), expression and subcellular localization of tomato GABA-T isozymes in Nicotiana tabacum BY-2 suspension-cultured cells; isozyme GABA-T3, DNA and amino acid sequence determination and analysis, expression of His-tagged GABA-T3 in Escherichia coli strain BL-21(DE3) Rosetta (pLysS), expression and subcellular localization of tomato GABA-T isozymes in Nicotiana tabacum BY-2 suspension-cultured cells
Purification: recombinant His-tagged isozyme GABA-T1 from Escherichia coli strain BL-21(DE3) Rosetta (pLysS) by nickel affinity chromatgraphy; recombinant His-tagged isozyme GABA-T2 from Escherichia coli strain BL-21(DE3) Rosetta (pLysS) by nickel affinity chromatgraphy; recombinant His-tagged isozyme GABA-T3 from Escherichia coli strain BL-21(DE3) Rosetta (pLysS) by nickel affinity chromatgraphy

Van Cauwenberghe, O.; Makhmoudova, A.; McLean, M.; Clark, S.; Shelp, B. Plant pyruvate-dependent gamma-aminobutyrate transaminase: Identification of an Arabidopsis cDNA and its expression in Escherichia coli (2002), Can. J. Bot., 80, 933-941.
Organisms: Arabidopsis thaliana, Nicotiana tabacum
Natural substrates and products: 4-aminobutanoate + pyruvate -> succinate semialdehyde + L-alanine [Nicotiana tabacum, Arabidopsis thaliana]
Substrates and products: no activity with 2-oxoglutarate [Nicotiana tabacum, Arabidopsis thaliana]
Cofactors: pyridoxal 5'-phosphate [Nicotiana tabacum, Arabidopsis thaliana]
Localisation: mitochondrion (GABA:pyruvate-T contains a mitochondrial signal sequence) [Nicotiana tabacum, Arabidopsis thaliana]
Source tissue: leaf [Nicotiana tabacum, Arabidopsis thaliana]
Subunits: x * 55000 [Nicotiana tabacum, Arabidopsis thaliana]
Molecular weight: 55000 Da (x * 55000) [Nicotiana tabacum, Arabidopsis thaliana]
Cloning: DNA and amino acid sequence determination and analysis, functional expression in Escherichia coli [Nicotiana tabacum, Arabidopsis thaliana]
Purification: partially from mitochondria [Nicotiana tabacum, Arabidopsis thaliana]

Palanivelu, R.; Brass, L.; Edlund, A.; Preuss, D. Pollen tube growth and guidance is regulated by POP2, an Arabidopsis gene that controls GABA levels (2003), Cell, 114, 47-59.
Organisms: Arabidopsis thaliana
Natural substrates and products: 4-aminobutanoate + pyruvate -> succinate semialdehyde + L-alanine
Cofactors: pyridoxal 5'-phosphate
Function: malfunction (enzyme-deficient pop2 flowers accumulate GABA, and the growth of many pop2 pollen tubes is arrested, consistent with their in vitro GABA hypersensitivity. Some pop2 tubes continue to grow toward ovules, yet they are misguided, presumably because they target ectopic GABA on the ovule surface. Wild-type tubes decreased POP2 activity leads to increased levels of GABA throughout the ovule, coupled with aberrant growth and guidance of pop2 pollen tubes); physiological function (the POP2 gene encodes a transaminase that degrades GABA and contributes to the formation of a gradient leading up to the micropyle, effect of GABA on pollen tube elongation in vitro)
Source tissue: flower; fruit; integument; leaf; pistil; plant funiculus; plant ovary wall; plant ovule; plant septum; pollen; pollen tube; stigma; style
Variants: construction of pop2-1 mutant, phenotype, overview
Cloning: genes pop2-1, pop2-2, and pop2-3, pop2-1 are located on chromosome 3, DNA and amino acid sequennce determination and analysis

Shimajiri, Y.; Ozaki, K.; Kainou, K.; Akama, K. Differential subcellular localization, enzymatic properties and expression patterns of gamma-aminobutyric acid transaminases (GABA-Ts) in rice (Oryza sativa) (2013), J. Plant Physiol., 170, 196-201.
Organisms: Oryza sativa
Natural substrates and products: 4-aminobutanoate + glyoxylate -> succinate semialdehyde + glycine; 4-aminobutanoate + pyruvate -> succinate semialdehyde + L-alanine
Function: members of the rice GABA-T gene family vary in many respects, such as intracellular targeting, enzymatic activity and regulation of gene expression
Localisation: chloroplast; cytosol; mitochondrion; two of the isozymes function in mitochondria and chloroplasts at similar levels of activity, whereas the second mitochondrial enzyme displays very low activity; plasma membrane
Source tissue: leaf (green leaves at the beginning of flowering); two of the four genes are more highly expressed in the vegetative organs tested, but exhibit a different pattern during seed maturation; panicle; root; seed; stem; vegetative cell
Cloning: gene GABA-T1, sequencce comparisons, expression of isozyme GABA-T1 in Escherichia coli strain BL21 (DE3), transient expression of fluorescence-labeled GABA-T proteins in onion epidermal cells, two of the four enzymes are targeted to mitochondria, a third to chloroplasts, and the fourth to cytosol; gene GABA-T2, sequencce comparisons, expression of isozyme GABA-T2 in Escherichia coli strain BL21 (DE3), transient expression of fluorescence-labeled GABA-T proteins in onion epidermal cells, two of the four enzymes are targeted to mitochondria, a third to chloroplasts, and the fourth to cytosol; gene GABA-T3, sequence comparisons, expression of isozyme GABA-T3 in Escherichia coli strain BL21 (DE3), transient expression of fluorescence-labeled GABA-T proteins in onion epidermal cells, two of the four enzymes are targeted to mitochondria, a third to chloroplasts, and the fourth to cytosol; gene GABA-T4, sequencce comparisons, expression of isozyme GABA-T4 in Escherichia coli strain BL21 (DE3), transient expression of fluorescence-labeled GABA-T proteins in onion epidermal cells, two of the four enzymes are targeted to mitochondria, a third to chloroplasts, and the fourth to cytosol

Trobacher, C.; Clark, S.; Bozzo, G.; Mullen, R.; DeEll, J.; Shelp, B. Catabolism of GABA in apple fruit: Subcellular localization and biochemical characterization of two gamma-aminobutyrate transaminases (2013), Postharvest Biol. Technol., 75, 106-113.
Organisms: Malus domestica
Substrates and products: 4-aminobutanoate + glyoxylate -> succinate semialdehyde + glycine; 4-aminobutanoate + pyruvate -> succinate semialdehyde + L-alanine; enzyme utilizes pyruvate and glyoxylate, but not 2-oxoglutarate
Inhibitors (-): Aminooxyacetate (effective inhibition at 250 microM); beta-Alanine (4365% inhibition at 1 mM); gabaculine (i.e. 5-amino-1,3-cyclohexadienylcarboxylate, effective inhibition at 250 microM); ornithine (4365% inhibition at 1 mM); vigabatrin (93% inhibition at 1 mM)
KM: 0.017 mM for glyoxylate (pH 9.0, 25°C); 0.019 mM for pyruvate (pH 9.0, 25°C); 0.077 mM for 4-aminobutanoate (cosubstrate pyruvate, pH 9.0, 25°C); 0.1 mM for 4-aminobutanoate (cosubstrate glyoxylate, pH 9.0, 25°C)
kcat: 0.74 s-1 for glyoxylate (pH 9.0, 25°C); 0.8 s-1 for pyruvate (pH 9.0, 25°C); 0.84 s-1 for 4-aminobutanoate (cosubstrate pyruvate, pH 9.0, 25°C); 1 s-1 for 4-aminobutanoate (cosubstrate glyoxylate, pH 9.0, 25°C)
kcat/KM: 10.4 mM-1 s-1 for 4-aminobutanoate (cosubstrate glyoxylate, pH 9.0, 25°C); 10.9 mM-1 s-1 for 4-aminobutanoate (cosubstrate pyruvate, pH 9.0, 25°C); 42.7 mM-1 s-1 for pyruvate (pH 9.0, 25°C); 45.6 mM-1 s-1 for glyoxylate (pH 9.0, 25°C)
Localisation: mitochondrion
pH optimum: 8.5-9.5
Cloning: removal of the N-terminal targeting presequences yields good recovery of the soluble recombinant proteins in Escherichia coli when they are co-expressed with the GroES/EL molecular chaperone complex

Faes, P.; Niogret, M.; Montes, E.; Caherec, F.; Bouchereau, A.; Deleu, C. Transcriptional profiling of genes encoding GABA-transaminases in Brassica napus reveals their regulation by water deficit (2015), Environ. Exp. Bot., 116, 20-31.
Organisms: Brassica napus
Expression: up-regulated (in response to water stress, the global GABA-transaminase gene expression level is on average threefold higher)
Localisation: chloroplast; mitochondrion (predicted)
Source tissue: flower; leaf (expression is significantly upregulated in youngest leaves); leaf (transcription is significantly upregulated in the youngest leaves); leaf vein; leaf vein (expression is slightly upregulated in veins and petioles compared to leaf veins); BnaA.GABA-T.a is the least expressed of the enzyme isoforms, except in roots; expression is slightly upregulated in veins and petioles compared to leaf veins; isoform GABA-T is the predominantly expressed form; petiole; petiole (expression is slightly upregulated in veins and petioles compared to leaf veins); root; root (highest expression); root (least expression); stamen
Subunits: x * 55000, calculated
Molecular weight: 55000 Da (x * 55000, calculated)

Shimajiri, Y.; Oonishi, T.; Ozaki, K.; Kainou, K.; Akama, K. Genetic manipulation of the gamma-aminobutyric acid (GABA) shunt in rice: overexpression of truncated glutamate decarboxylase (GAD2) and knockdown of gamma-aminobutyric acid transaminase (GABA-T) lead to sustained and high levels of GABA accumulation in rice kern (2013), Plant Biotechnol. J., 11, 594-604.
Organisms: Oryza sativa
Substrates and products: 4-aminobutanoate + glyoxylate -> succinate semialdehyde + glycine; 4-aminobutanoate + pyruvate -> succinate semialdehyde + L-alanine; no substrate: 2-oxoglutarate
Specific activity: 0.0005 µmol/min/mg (substrate glyoxylate, pH 9.0, 30°C); 0.0013 µmol/min/mg (substrate pyruvate, pH 9.0, 30°C); 0.052 µmol/min/mg (substrate pyruvate, pH 9.0, 30°C); 0.066 µmol/min/mg (substrate glyoxylate, pH 9.0, 30°C); 0.069 µmol/min/mg (substrate glyoxylate, pH 9.0, 30°C); 0.207 µmol/min/mg (substrate pyruvate, pH 9.0, 30°C)
Localisation: mitochondrion; plastid

Deleu, C.; Faes, P.; Niogret, M.F.; Bouchereau, A. Effects of the inhibitor of the gamma-aminobutyrate-transaminase, vinyl-gamma-aminobutyrate, on development and nitrogen metabolism in Brassica napus seedlings (2013), Plant Physiol. Biochem., 64, 60-69.
Organisms: Brassica napus
Inhibitors (-): vinyl-GABA (specific inhibitor)
Function: physiological function (inhibition of gamma-aminobutyrate-transaminase (GABA-T) of Brassica napus, using vinyl-GABA as a specific inhibitor reduces root growth by 44%. Inhibition is less severe when vinyl-GABA is associated with exogenous GABA and is not reduced with exogenous GABA alone. GABA level in root is not linked with the root length reduction. In root, vinyl-GABA-treatment causes a twofold increase in content of almost all amino acids, except for alanine whose content is 19fold higher than in control)
Source tissue: seedling

Enzyme: EC 2.6.1.96: 4-aminobutyrate-pyruvate transaminase.
Class: Transferases > Transferring nitrogenous groups > Transaminases
Synonyms: 4-aminobutyrate transaminase, GABA transaminase, GABA-T, gaba:pyruvate transaminase, GABA:pyruvate-T, gamma-aminobutyrate transaminase, gamma-aminobutyric acid pyruvate transaminase, gamma-aminobutyric acid transaminase, gammaaAminobutyric acid transaminase, Pop2, pyruvate-specific mitochondrial GABA-T
BRENDA pathways: glutamate and glutamine metabolism
MetaCyc pathways: 4-aminobutanoate degradation IV
Van Cauwenberghe 1999, Names used: 4-aminobutyrate transaminase [Nicotiana tabacum]; gaba:pyruvate transaminase [Nicotiana tabacum]; pyruvate-specific mitochondrial GABA-T [Nicotiana tabacum]
Clark 2009a, Protein: POP2 (Q94CE5) (POP2 (Q94CE5): gene GABAT1-1 (Salk_007661) and knockout line of ecotype Columbia; POP2 (Q94CE5): POP2; gene pop2, POP2-3 (CS6387) and knockout line of ecotypes Wassilewskija) [Arabidopsis thaliana]; POP2 (Q94CE5) (gene GABAT1-1 (Salk_007661) and knockout line of ecotype Columbia) [Arabidopsis thaliana Col-0]; POP2 (Q94CE5) (POP2; gene pop2, POP2-3 (CS6387) and knockout line of ecotypes Wassilewskija) [Arabidopsis thaliana Wassilewskija]
Clark 2009a, Names used: GABA-T [Arabidopsis thaliana]; gamma-aminobutyrate transaminase [Arabidopsis thaliana]; Pop2 [Arabidopsis thaliana]
Clark 2009b, Protein: GABA-TP3 (Q84P52), GABA-TP2 (Q84P53), GABA-TP1 (Q84P54) (GABA-TP3 (Q84P52): isozyme GABA-T3; contains three GABA-T isoforms; GABA-TP2 (Q84P53): isozyme GABA-T2; contains three GABA-T isoforms; GABA-TP1 (Q84P54): isozyme GABA-T1; contains three GABA-T isoforms)
Clark 2009b, Names used: GABA-T; gamma-aminobutyrate transaminase; gamma-aminobutyric acid transaminase; gammaaAminobutyric acid transaminase
Van Cauwenberghe 2002, Names used: GABA-T [Nicotiana tabacum, Arabidopsis thaliana]; GABA:pyruvate-T [Nicotiana tabacum, Arabidopsis thaliana]; gamma-aminobutyrate transaminase [Nicotiana tabacum, Arabidopsis thaliana]
Palanivelu 2003, Protein: POP2 (Q94CE5) (POP2; gene pop2-1)
Palanivelu 2003, Names used: GABA transaminase; Pop2
Shimajiri 2013a, Protein: GABA-T (Q6ZH29), OSL2 (Q7XN11), Os04g0614500 (Q7XN12) (isozyme GABA-T2; GABA-T (Q6ZH29): isozyme GABA-T4; isozyme GABA-T4; OSL2 (Q7XN11): isozyme GABA-T1; isozyme GABA-T1; Os04g0614500 (Q7XN12): mitochondrial isozyme gamma-aminobutyrate transaminase 2 or GABA-T3; isozyme GABA-T3)
Shimajiri 2013a, Names used: GABA-T; gamma-aminobutyric acid transaminase
Trobacher 2013, Protein: GABA-T2 (J9XGZ5) (Borkh. cv. Empire)
Trobacher 2013, Names used: GABA-T2
Faes 2015, Protein: A0A078FCE5, A0A078HJ76, A0A078HPK5, A0A0H4AKW3
Faes 2015, Names used: BnaA.GABA-T.a; BnaA.GABA-T.b; BnaA01g24820D; BnaA05g17430D; BnaC.GABA-T.a; BnaC.GABA-T.b; BnaC05g30410D; GABA-T
Shimajiri 2013b, Protein: OSL2 (Q7XN11), Os04g0614500 (Q7XN12)
Shimajiri 2013b, Names used: GABA-T2; GABA-T3; gamma-aminobutyrate transaminase 1, mitochondrial; Os04g0614500; Osl2